A pathway in Mycobacterium tuberculosis.

Steps of the pathway (the order is not curated; it follows the arrows of the diagram):
1. Amino sugar and nucleotide sugar metabolism => UDP-glucose (maplink;112;15; compound; 22)
2. UDP-glucose => UDP-glucuronate (catalysed by udgA; rn:R00286)
3. UDP-glucuronate -> D-Glucuronolactone (dashed line)
4. D-Glucuronolactone -> UDP-glucuronate (dashed line)
5. D-Glucuronolactone => D-Glucarate (catalysed by (aldA, aldehyde dehydrogenase (EC:1.2.1.3), aldC, aldehyde dehydrogenase (EC:1.2.1.-)); rn:R02957)
6. D-Glucuronolactone -> L-Gulono-1,4-lactone (dashed line)
7. L-Gulono-1,4-lactone -> D-Glucuronolactone (dashed line)
8. L-Gulono-1,4-lactone => L-xylo-Hexulonolactone (catalysed by L-gulonolactone oxidase; rn:R03184)
9. L-xylo-Hexulonolactone => L-Ascorbate (catalysed by L-gulonolactone oxidase; rn:R00647)

Gene products (4): aldA, aldehyde dehydrogenase (EC:1.2.1.3), aldC, aldehyde dehydrogenase (EC:1.2.1.-)

Small molecules: L-Gulono-1,4-lactone, D-Glucarate, D-Glucuronolactone, UDP-glucose, UDP-glucuronate, L-Ascorbate, L-xylo-Hexulonolactone

Pathway name: Ascorbate and aldarate metabolism
Organism: Mycobacterium tuberculosis. WikiPathways WP1622.
Classified as: glucose conversion pathway; ascorbate and aldarate metabolic pathway

Source: KEGG Pathways.
The Ascorbate and aldarate metabolism for Mycobacterium tuberculosis is not completely understood yet; conversions which are not clear are depicted with a dashed arrow.
Two out of the three literature references provided for this pathway are for E. coli and could be not specific enough for Mycobacterium tuberculosis.

Notes on components:
- aldA: Original kegg element: gene;67;mtu:Rv0147 mtu:Rv0458 mtu:Rv0768 mtu:Rv2858c
- aldehyde dehydrogenase (EC:1.2.1.3): Original kegg element: gene;67;mtu:Rv0147 mtu:Rv0458 mtu:Rv0768 mtu:Rv2858c
- aldC: Original kegg element: gene;67;mtu:Rv0147 mtu:Rv0458 mtu:Rv0768 mtu:Rv2858c
- aldehyde dehydrogenase (EC:1.2.1.-): Original kegg element: gene;67;mtu:Rv0147 mtu:Rv0458 mtu:Rv0768 mtu:Rv2858c
- udgA: Original kegg element: gene;15;mtu:Rv0322
References:
- Rahman SA et al. (2014) Comparative analyses of nonpathogenic, opportunistic, and totally pathogenic mycobacteria reveal genomic and biochemical variabilities and highlight the survival attributes of Mycobacterium tuberculosis. MBio. PMID 25370496
- Zhang Z et al. (2003) The ascorbate transporter of Escherichia coli. J Bacteriol. PMID 12644495
- Campos E et al. (2004) Regulation of expression of the divergent ulaG and ulaABCDEF operons involved in LaAscorbate dissimilation in Escherichia coli. J Bacteriol. PMID 14996803